Reaction: diphosphate [side 1] + (9Z)-octadecenoyl-CoA [side 1] + AMP [side 1] = ATP [side 1] + octadecenoate [side 2] + CoA [side 1]
Not balanced or not checked. Transport between compartments.

The same reaction in each source database:
- ModelSEED: ATP [inside] + CoA [inside] + octadecenoate [outside] = PPi [inside] + AMP [inside] + Octadecenoyl-CoA [inside]

Names: fatty-acid-CoA ligase (octadecenoate transport via vectoral Co-A coupling); FACOAL181t2pp; long-chain-fatty-acid--CoA ligase
EC numbers: 6.2.1.3 (long-chain-fatty-acid--CoA ligase)
Source identifiers: ModelSEED rxn08455
MetaNetX MNXR135809
